Organism: Homo sapiens

Regulation collected from pathway and interaction resources:
- MAPKAPK5 (MAP kinase-activated protein kinase 5) acts on [this gene product] [HPRD, PhosphoPoint; PMID 9628874]
- Signalling regulators without a cited paper, each activates [this gene product]: CDC42BPA, PPP1R12A, ROCK1, ROCK2 [Wang]
- SRF (Serum response factor) induces transcription of [this gene product] [Pavlidis2021; PMID 20511232, 9529161]
- AR (Androgen receptor) regulates transcription of [this gene product] [HTRIdb; PMID 20610535]
- HMGXB4 (HMG domain-containing protein 4) represses transcription of [this gene product] [Pavlidis2021; PMID 20511232]
- KLF5 (Krueppel-like factor 5) induces transcription of [this gene product] [TRRUST, DoRothEA confidence D; PMID 12707992]
- NOTCH1 (Neurogenic locus notch homolog protein 1) represses transcription of [this gene product] [TFactS; PMID 15987768]
- Binding partners, no direction known: APC [SPIKE; PMID 20936779]; DAXX [SPIKE; PMID 20936779]; GRB2 [SPIKE; PMID 20936779]

Intercellular roles and location: ecm, extracellular, intracellular

Target: MYH11
Identifier: P35749
Protein name: Myosin-11